MNXR182817: TrnRxn_cpd30718

Reaction: Carbonyl cyanide 4-(trifluoromethoxy)phenylhydrazone [side 1] = Carbonyl cyanide 4-(trifluoromethoxy)phenylhydrazone [side 2]
Mass and charge balanced. Transport between compartments.

The same reaction in each source database:
- ModelSEED rxn39214 (TrnRxn_cpd30718): Carbonyl cyanide 4-(trifluoromethoxy)phenylhydrazone [inside] = Carbonyl cyanide 4-(trifluoromethoxy)phenylhydrazone [outside]
